Delphinidin 3-O-(6''-O-malonyl)-beta-glucoside-3'-O-beta-glucoside (cpd15020) in ModelSEED biochemistry

formula C30H31O20, charge -1, mass 710.0; SMILES O=C([O-])CC(=O)OC[C@H]1O[C@@H](Oc2cc3c([O-])cc(O)cc3[o+]c2-c2cc(O)c(O)c(O[C@@H]3O[C@H](CO)[C@@H](O)[C@H](O)[C@H]3O)c2)[C@H](O)[C@@H](O)[C@@H]1O; InChIKey YHLZPXCREROAPG-YEQKKNNOSA-M

Synonyms: 2-[3-(beta-D-glucopyranosyloxy)-4,5-dihydroxyphenyl]-7-hydroxy-5-oxidochromenium-3-yl 6-O-(carboxylatoacetyl)-beta-D-glucopyranoside; Delphinidin 3-O-(6''-O-malonyl)-beta-D-glucoside-3'-O-beta-D-glucoside; delphinidin 3-O-(6''-O-malonyl)-beta-D-glucoside-3'-O-beta-D-glucoside; delphinidin-3-O-(6''-O-malonyl)-beta-glucoside-3'-O-beta-glucoside; delphinidin-5-olate 3-O-(6''-O-carboxylatoacetyl)-beta-D-glucoside-3'-O-beta-D-glucoside anion

KEGG C16304; MetaCyc CPD-7870; ChEBI 58913

Formed in:
- UDP-glucose + Delphinidin 3-O-(6-O-malonyl-beta-D-glucoside) => UDP + H+ + Delphinidin 3-O-(6''-O-malonyl)-beta-glucoside-3'-O-beta-glucoside (rxn07703, EC 2.4.1.238, 2.4.1.249)
- delphinidin 3-O-(6''-O-malonyl)-beta-glucoside + UDP-GLUCOSE => UDP + H+ + Delphinidin 3-O-(6''-O-malonyl)-beta-glucoside-3'-O-beta-glucoside (rxn24690)
- UDP-glucose + delphinidin 3-O-(6''-O-malonyl)-beta-glucoside => UDP + H+ + Delphinidin 3-O-(6''-O-malonyl)-beta-glucoside-3'-O-beta-glucoside (rxn37349)
Consumed in:
- UDP-glucose + Delphinidin 3-O-(6''-O-malonyl)-beta-glucoside-3'-O-beta-glucoside => UDP + H+ + Ternatin C5 (rxn07704, EC 2.4.1.249)
- Delphinidin 3-O-(6''-O-malonyl)-beta-glucoside-3'-O-beta-glucoside + UDP-GLUCOSE => UDP + H+ + Ternatin C5 (rxn24692)
- UDP-glucose + Delphinidin 3-O-(6''-O-malonyl)-beta-glucoside-3'-O-beta-glucoside => UDP + H+ + ternatin C5 (rxn49779)